Relations of Homo sapiens IKBKE in Comparative Toxicogenomics Database, through Pathway Commons
This database curates links between chemicals and genes. Its gene-to-gene pairs are inferred by rule, often only because both genes are linked to the same chemical, so the cited papers may not show a direct effect.

IKBKE has its expression controlled by TNF [PMID 30096344].
IKBKE has its state changed by CXCL8 [PMID 25435355, 28238931]; HSPA1A [PMID 25435355, 31730894].
IKBKE is affected by 2,2',5,5'-tetrachlorobiphenyl [PMID 21703328]; 4-hydroxy-TEMPO [PMID 26177467]; Arsenic [PMID 25304211]; Delta(9)-tetrahydrocannabinol [PMID 29691375]; N(alpha)-methyl-L-tryptophan [PMID 31054353]; aflatoxin B1 [PMID 27153756]; amlexanox [PMID 25321315]; aripiprazole [PMID 31476115]; benzo[a]pyrene [PMID 22228805, 22316170, 25435355, 27901495, 32234424]; brilliant green [PMID 26177467]; cadmium dichloride [PMID 12160620]; calcitriol [PMID 21592394]; cisplatin [PMID 27392435]; crystal violet [PMID 26177467]; diallyl trisulfide [PMID 34848446]; doxorubicin [PMID 29803840]; gold molecular entity [PMID 30096344]; hydrogen peroxide [PMID 20044591]; melphalan [PMID 22363485]; motexafin gadolinium [PMID 16357179]; nickel atom [PMID 25583101]; nickel dichloride [PMID 21466819]; ozone [PMID 31476115]; paracetamol [PMID 26690555, 29067470, 31697998, 33387578]; silver molecular entity [PMID 30096344].
IKBKE is affected by sunitinib [PMID 31533062]; testosterone [PMID 21592394]; urethane [PMID 28818685]; zinc acetate [PMID 16357179]; zoledronic acid [PMID 24714768].